Published model iRS1563: Fructose and mannose metabolism
Organism: Zea mays
22 reactions and 25 genes.
The model file names no subsystems; reactions are grouped by the subsystem or pathway that their identifiers have in BiGG, VMH, KEGG or MetaCyc, so a group may be only a fragment of its pathway.

- alpha-D-Glucose <-> D-Fructose in the cytoplasm. alpha-D-Glucose aldose-ketose-isomerase, encoded by LOC542252.
- ATP + D-Fructose -> ADP + 2 H+ + beta-D-Fructose 6-phosphate in the cytoplasm. ATP:D-fructose 6-phosphotransferase, no gene assigned.
- D-Mannose 6-phosphate <-> beta-D-Fructose 6-phosphate in the cytoplasm. D-mannose-6-phosphate aldose-ketose-isomerase, encoded by LOC100191532 or LOC100191532 or LOC100381786 or LOC100381786 or GRMZM2G135283.
- Diphosphate + beta-D-Fructose 6-phosphate <-> Orthophosphate + H+ + beta-D-Fructose 1,6-bisphosphate in the cytoplasm. diphosphate:beta-D-fructose-6-phosphate 1-phosphotransferase, encoded by LOC100193253.
- ATP + beta-D-Fructose 6-phosphate -> ADP + 2 H+ + beta-D-Fructose 2,6-bisphosphate in the cytoplasm. ATP:D-fructose-6-phosphate 2-phosphotransferase, encoded by LOC100216599.
- H2O + beta-D-Fructose 2,6-bisphosphate -> Orthophosphate + beta-D-Fructose 6-phosphate in the cytoplasm. D-Fructose-2,6-bisphosphate 2-phosphohydrolase, encoded by LOC100285552.
- D-Mannose 6-phosphate <-> D-Mannose 1-phosphate in the cytoplasm. D-Mannose 6-phosphate 1,6-phosphomutase, encoded by LOC100381786 or LOC100381786.
- 2 H+ + GMP + D-Mannose 1-phosphate -> H2O + GDP-mannose in the cytoplasm. GDP-mannose mannophosphohydrolase, encoded by LOC103639124.
- GDP + H+ + D-Mannose 1-phosphate <-> Orthophosphate + GDP-mannose in the cytoplasm. GDP:D-mannose-1-phosphate guanylyltransferase, encoded by LOC100279535 or LOC100279535.
- GDP-mannose -> GDP + Mannoglycan in the cytoplasm. R00887, no gene assigned.
- GDP-mannose -> H2O + GDP-4-dehydro-6-deoxy-D-mannose in the cytoplasm. GDP-mannose 4,6-hydro-lyase (GDP-4-dehydro-6-deoxy-D-mannose-forming), encoded by LOC103633249.
- NADPH + H+ + GDP-4-dehydro-6-deoxy-D-mannose -> NADP+ + GDP-L-fucose in the cytoplasm. GDP-L-fucose:NADP+ 4-oxidoreductase (3,5-epimerizing), encoded by LOC100191234.
- Diphosphate + GDP-L-fucose -> GTP + H+ + L-Fucose 1-phosphate in the cytoplasm. GTP:beta-L-fucose-1-phosphate guanylyltransferase, no gene assigned.
- 2-Dehydro-3-deoxy-L-rhamnonate <-> Pyruvate + (S)-Lactaldehyde in the cytoplasm. rxn01619, encoded by LOC103627780.
- Glycerone phosphate + (S)-Lactaldehyde -> L-Rhamnulose 1-phosphate in the cytoplasm. L-Rhamnulose-1-phosphate lactaldehyde-lyase, no gene assigned.
- L-Rhamnose -> L-Rhamnulose in the cytoplasm. L-Rhamnose ketol-isomerase, encoded by LOC100274307.
- ATP + L-Rhamnulose -> ADP + 2 H+ + L-Rhamnulose 1-phosphate in the cytoplasm. ATP:L-rhamnulose 1-phosphotransferase, encoded by LOC100285945 and LOC100285945.
- D-Fructose 1-phosphate <-> Glycerone phosphate + D-Glyceraldehyde in the cytoplasm. D-Fructose 1-phosphate D-glyceraldehyde-3-phosphate-lyase, encoded by LOC100281708.
- ATP + 6-Deoxy-L-galactose -> ADP + 2 H+ + L-Fucose 1-phosphate in the cytoplasm. ATP:6-deoxy-L-galactose 1-phosphotransferase, encoded by LOC100285945 and LOC100285945.
- NADPH + Oxygen + 4 H+ + 3,5-Dibromo-4-hydroxybenzonitrile -> H2O + NADP+ + Hydrogen cyanide + 2,6-Dibromohydroquinone in the cytoplasm. bromoxynil,NADPH:oxygen oxidoreductase, encoded by LOC103634830.
- Glutathione + Nitrile <-> Hydrogen cyanide + R-S-Glutathione in the cytoplasm. R-nitrile:glutathione R-transferase, encoded by LOC100279709 or LOC100283446 or LOC100284053 or AC198353.5_FG004 or LOC100274531 or LOC100273522 or LOC100283446.
- D-Allulose 6-phosphate <-> D-Fructose 6-phosphate in the cytoplasm. D-allulose-6-phosphate 3-epimerase, encoded by LOC100281059 and LOC100383320 and AC234196.1_FG004.

Genes: LOC542252, LOC103639124, LOC100279535, LOC103633249, LOC100381786, LOC100191532, GRMZM2G135283, LOC100193253, LOC103627780, LOC100274307, LOC100281708, LOC100285552, LOC100216599, LOC100285945, LOC100191234, LOC103634830, LOC100279709, LOC100283446, LOC100284053, AC198353.5_FG004, LOC100274531, LOC100273522, LOC100281059, LOC100383320, AC234196.1_FG004